# chorismate pyruvate-lyase (4-hydroxybenzoate-forming)
KEGG reaction R01302

Equation
4-Hydroxybenzoate + Pyruvate <=> Chorismate

Compounds
  Pyruvate (C00022, C3H4O3)
  4-Hydroxybenzoate (C00156, C7H6O3)
  Chorismate (C00251, C10H10O6)

Substrate-product pairs
  4-Hydroxybenzoate / Chorismate (RC00491)
  Pyruvate / Chorismate (RC02148)

Pathways
  Ubiquinone and other terpenoid-quinone biosynthesis (map00130)
  Metabolic pathways (map01100)
  Biosynthesis of secondary metabolites (map01110)
  Biosynthesis of cofactors (map01240)

Modules
  Ubiquinone biosynthesis, prokaryotes, chorismate (+ polyprenyl-PP) => ubiquinol (M00117)
  Ubiquinone biosynthesis, O2-independent, prokaryotes, chorismate (+ polyprenyl-PP) => ubiquinol (M00989)

Enzymes
  chorismate lyase (EC 4.1.3.40)

Orthologs
  chorismate lyase (ubiC, K03181): E. coli ubiC
  chorismate lyase / 3-hydroxybenzoate synthase (xanB2, K18240)

Comment
  UbiC

Cross-references
  RHEA: 16508

References
  Meganathan R. Ubiquinone biosynthesis in microorganisms. FEMS Microbiol Lett 203:131-9 (2001) PMID:11583838
